# SHBG
Organism: Homo sapiens
Protein name: Sex hormone-binding globulin

Receptors in cell-cell communication lists:
SLC37A1 (Glucose-6-phosphate exchanger SLC37A1): listed by Baccin 2019 (via LIANA), CellTalkDB, Cellinker (via LIANA), EMBRACE (via LIANA), LIANA consensus, LRdb, NicheNet v2, OmniPath ligrecextra, Ramilowski 2015, iTALK; literature supported; PMID 15862967
CLDN4 (Claudin-4): listed by Baccin 2019 (via LIANA), CellTalkDB, EMBRACE (via LIANA), LIANA consensus, LRdb, NicheNet v2, OmniPath ligrecextra, Ramilowski 2015, iTALK; literature supported; PMID 15862967
CD177 (CD177 antigen): listed by Baccin 2019 (via LIANA), EMBRACE (via LIANA), LRdb, OmniPath ligrecextra, Ramilowski 2015, iTALK; literature supported; PMID 15862967
GPRC6A (G protein-coupled receptor family C group 6 member A): listed by CellTalkDB, ConnectomeDB2025, LIANA consensus, NicheNet v2; PMID 31857654, 27673554